Rhinovirus Induces Airway Epithelial Gene Expression through Double-Stranded RNA and IFN-Dependent Pathways
Rhinovirus Induces Airway Epithelial Gene Expression through Double-Stranded RNA and IFN-Dependent Pathways. Yin Chen, et al. Am J Respir Cell Mol Biol. 2006 Feb;34(2):192-203. PMC2644182, Figure 10.

Diagram summarizing the signaling transduction pathways involved in RV-induced gene expression in primary human TBE cells infected with RV16. The replication of viral RNA leads to the formation of dsRNA. dsRNA activates PKR, which is responsible for the induction of RV-inducible genes through an unidentified mechanism (indicated as “?”). The activation of PKR also induces the secretion of IFN-β. The secreted IFN-β binds to the type I IFN receptor in an autocrine/paracrine fashion, which leads to the activation of the JAK-STAT pathway and the stimulation of RV-inducible genes. Various inhibitors and antibody used in this study, and their corresponding inhibitory steps, are indicated in this diagram.

Candidate Homo sapiens genes, from OCR of the figure and alias matching: JAK3, STAT6, TYK2, STAT5B, EIF2AK2, JAK2, STAT1, STAT5A, STAT3, STAT4, JAK1, STAT2
